S-substituted L-cysteine (Homo sapiens): relations recorded in HumanCyc
The pairs below are inferred automatically from reactions and complexes. Any citations are for those, not for the pair itself.

S-substituted L-cysteine is used to produce ammonium; pyruvate.